Pathway figure: Different expressed proteins indicated in glycolysis, TCA cycle, pentose phosphate pathway, nucleotide metabolism, amino acid metabolism, and cell wall development
Paper: Gamma-Butyrolactone Regulatory System of Streptomyces chattanoogensis Links Nutrient Utilization, Metabolism, and Development  . Yi-Ling Du, et al. Appl Environ Microbiol. 2011 Dec;77(23):8415-8426. PMC3233056, Fig. 7
Text mining of the figure suggests these Homo sapiens genes: PTS, NTM, CIT
